Pathway: CTP biosynthesis via de novo pathway
Organism: Trichodesmium erythraeum (strain IMS101)

Class: Pyrimidine metabolism

Sub-pathway: UDP from UMP (UMPK route)
Step 1 of 1: Uridylate kinase, gene pyrH (Tery_3779), UniProt Q10Y48, EC 2.7.4.22
  UMP + ATP = UDP + ADP [RHEA:24400]
  Regulation: Allosterically activated by GTP. Inhibited by UTP.
  Location: Cytoplasm
  Evidence for the pathway: by sequence model

Sub-pathway: CTP from UDP
Step 2 of 2: CTP synthase, gene pyrG (Tery_2872), UniProt Q110M9, EC 6.3.4.2
  UTP + L-glutamine + ATP + H2O = CTP + L-glutamate + ADP + phosphate + 2 H(+) [RHEA:26426]
  L-glutamine + H2O = L-glutamate + NH4(+) [RHEA:15889]
  UTP + NH4(+) + ATP = CTP + ADP + phosphate + 2 H(+) [RHEA:16597]
  Regulation: Allosterically activated by GTP, when glutamine is the substrate; GTP has no effect on the reaction when ammonia is the substrate. The allosteric effector GTP functions by stabilizing the protein conformation that binds the tetrahedral intermediate(s) formed during glutamine hydrolysis. Inhibited by the product CTP, via allosteric rather than competitive inhibition.
  Evidence for the pathway: by sequence model
